Metabolic Imaging With Hyperpolarized 13C Pyruvate Magnetic Resonance Imaging in Patients With Renal Tumors—Initial Experience
Metabolic Imaging With Hyperpolarized 13C Pyruvate Magnetic Resonance Imaging in Patients With Renal Tumors—Initial Experience. Shuyu Tang, et al. Cancer. ;127(15):2693-2704. PMC8565774, F1

This schematic illustrates the pyruvate-to-lactate metabolic pathway with relevant transporter and enzyme in renal tumors and the information that hyperpolarized 13C pyruvate magnetic resonance imaging provides. LDH indicates lactate dehydrogenase; MCT, monocarboxylase transporter.

Candidate Homo sapiens genes, from OCR of the figure and alias matching: C1QA, C1QB, C1QC, C1R, C1S, CMA1, SLC16A1, MCAT, MCTS1, LDHA, LDHB, LDHC, SLC16A4, SLC16A3
